Reaction: H2O + N-Acetylglucosamine malate <-> Acetate + Glucosamine malate (SABIO-RK)
MetaNetX Reaction: MNXR172107

Bacillus anthracis: In linear amides (EC 3.5.1).
  - N-Acetylglucosamine malate + H2O => Glucosamine malate + Acetate; rate law Michaelis-Menten; recombinant; pH 7.4, 37 °C; concentration(N-Acetylglucosamine malate) 0 to 0.00336 M, Km(N-Acetylglucosamine malate) 0.00019 ± 3e-05 M, kcat/Km(N-Acetylglucosamine malate) 4.33e+04 ± 7300 M^-1 s^-1, kcat 8.24 ± 0.46 s^-1, concentration(unknown compound) 0.0005 to 0.1 mg/ml
Bacillus anthracis: In linear amides (EC 3.5.1), bshB1 (Q81ST8). Source: Cross-functionalities of Bacillus deacetylases involved in bacillithiol biosynthesis and bacillithiol-S-conjugate detoxification pathways (PMID 23758290).
  - N-Acetylglucosamine malate + H2O => Glucosamine malate + Acetate
  - N-Acetylglucosamine malate + H2O => Acetate + Glucosamine malate
Bacillus anthracis: In linear amides (EC 3.5.1), bshB2 (Q81WT0). Source: Cross-functionalities of Bacillus deacetylases involved in bacillithiol biosynthesis and bacillithiol-S-conjugate detoxification pathways (PMID 23758290).
  - H2O + N-Acetylglucosamine malate => Glucosamine malate + Acetate; rate law Michaelis-Menten; recombinant; pH 7.4, 37 °C; concentration(N-Acetylglucosamine malate) 0 to 0.00336 M, kcat/Km(N-Acetylglucosamine malate) 2.03e+04 ± 6000 M^-1 s^-1, Km(N-Acetylglucosamine malate) 0.00032 ± 9e-05 M, kcat 6.48 ± 0.66 s^-1, concentration(unknown compound) 0.0005 to 0.1 mg/ml
Bacillus cereus: In linear amides (EC 3.5.1), bshB2 (Q81AU5). Source: Cross-functionalities of Bacillus deacetylases involved in bacillithiol biosynthesis and bacillithiol-S-conjugate detoxification pathways (PMID 23758290).
  - H2O + N-Acetylglucosamine malate => Acetate + Glucosamine malate; rate law Michaelis-Menten; recombinant; pH 7.4, 37 °C; kcat 0.068 ± 0.003 s^-1, concentration(unknown compound) 0.0005 to 0.1 mg/ml, kcat/Km(N-Acetylglucosamine malate) 320 ± 4.8 M^-1 s^-1, Km(N-Acetylglucosamine malate) 0.00021 ± 3e-05 M, concentration(N-Acetylglucosamine malate) 0 to 0.00336 M
Bacillus cereus: In linear amides (EC 3.5.1), bshB1 (Q81FP2). Source: Cross-functionalities of Bacillus deacetylases involved in bacillithiol biosynthesis and bacillithiol-S-conjugate detoxification pathways (PMID 23758290).
  - H2O + N-Acetylglucosamine malate => Acetate + Glucosamine malate; rate law Michaelis-Menten; recombinant; pH 7.4, 37 °C; Km(N-Acetylglucosamine malate) 0.0002 ± 1e-05 M, concentration(N-Acetylglucosamine malate) 0 to 0.00336 M, kcat/Km(N-Acetylglucosamine malate) 5.4e+04 ± 2900 M^-1 s^-1, kcat 10.8 ± 0.22 s^-1, concentration(unknown compound) 0.0005 to 0.1 mg/ml